EC 3.2.1.23: beta-galactosidase (BRENDA) (part 5 of 15)
Reaction: beta-D-galactopyranosyl-(1-4)-beta-D-galactopyranosyl-(1-6)-beta-D-galactopyranosyl-(1-3)-beta-D-galactopyranose + 3 H2O = 4 beta-D-galactopyranose

Kim, C.S.; Ji, E.S.; Oh, D.K. Expression and characterization of Kluyveromyces lactis beta-galactosidase in Escherichia coli (2003), Biotechnol. Lett., 25, 1769-1774.
Organisms: Kluyveromyces lactis
Substrates and products: lactose + H2O -> D-glucose + D-galactose; o-nitrophenyl beta-D-galactopyranoside + H2O -> o-nitrophenol + beta-D-galactose
Metals and ions: Ca2+ (1 mM, 1.85fold stimulation of activity with o-nitrophenyl beta-D-galactopyranoside); Co2+ (1 mM, 8.1fold stimulation of activity with o-nitrophenyl beta-D-galactopyranoside, 4.7fold stimulation of activity with lactose); Fe2+ (1 mM, 4.5fold stimulation of activity with o-nitrophenyl beta-D-galactopyranoside, 4.1fold stimulation of activity with lactose); Mg2+ (1 mM, 7fold stimulation of activity with o-nitrophenyl beta-D-galactopyranoside, 5.4fold stimulation of activity with lactose); Mn2+ (1 mM, 8.9fold stimulation of activity with o-nitrophenyl beta-D-galactopyranoside, 5.6fold stimulation of activity with lactose)
Inhibitors (-): Ba2+ (1 mM, 56% inhibition of activity with o-nitrophenyl beta-D-galactopyranoside); Ca2+ (1 mM, 60% inhibition of activity with lactose); Cu2+ (1 mM, 97% inhibition of activity with o-nitrophenyl beta-D-galactopyranoside, 88% inhibition of activity with lactose); imidazole (above 50 mM, irreversible)
KM: 1.5 mM for o-nitrophenyl beta-D-galactopyranoside (pH 7.0, 37°C); 19.8 mM for lactose (pH 7.0, 37°C)
pH optimum: 7 (hydrolysis of o-nitrophenyl beta-D-galactopyranoside or lactose)
Temperature optimum: 37 °C (hydrolysis of o-nitrophenyl beta-D-galactopyranoside); 40 °C (hydrolysis of lactose)
Cloning: expression in Escherichia coli as a soluble His-tagged recombinant enzyme

Cho, Y.J.; Shin, H.J.; Bucke, C. Purification and biochemical properties of a galactooligosaccharide producing beta-galactosidase from Bullera singularis (2003), Biotechnol. Lett., 25, 2107-2111.
Organisms: Hamamotoa singularis, Hamamotoa singularis KCTC 7534
Protein: KCTC 7534 [Hamamotoa singularis, Hamamotoa singularis KCTC 7534]
Substrates and products: lactose + H2O -> galactooligosaccharides (high transgalactosylation activity) [Hamamotoa singularis, Hamamotoa singularis KCTC 7534]; high transgalactosylation activity resulting in the oligosaccharide conversion of over 34% using pure lactose and cheese whey permeate as substrates [Hamamotoa singularis, Hamamotoa singularis KCTC 7534]; p-nitrophenyl beta-D-galactopyranoside + H2O -> p-nitrophenol + beta-D-galactose [Hamamotoa singularis, Hamamotoa singularis KCTC 7534]
Inhibitors (-): AgNO3 (10 mM, 87% inhibition) [Hamamotoa singularis]; SDS (10 mM, 84% inhibition) [Hamamotoa singularis]
KM: 0.58 mM for lactose [Hamamotoa singularis]
Specific activity: 56 µmol/min/mg [Hamamotoa singularis]
Subunits: x * 53000, SDS-PAGE [Hamamotoa singularis]
Molecular weight: 53000 Da [Hamamotoa singularis]
pH optimum: 5 (hydrolytic activity) [Hamamotoa singularis]
Temperature optimum: 50 °C (hydrolytic activity) [Hamamotoa singularis]
Temperature range: 40-65 °C (40°C: about 45% of maximal activity, 65°C: about 40% of maximal activity) [Hamamotoa singularis]
Thermal stability: 45 °C (2 h, stable up to) [Hamamotoa singularis]

van Casteren, W.H.; Eimermann, M.; van den Broek, L.A.; Vincken, J.P.; Schols, H.A.; Voragen, A.G. Purification and characterisation of a beta-galactosidase from Aspergillus aculeatus with activity towards (modified) exopolysaccharides from Lactococcus lactis subsp. cremoris B39 and B891 (2000), Carbohydr. Res., 329, 75-85.
Organisms: Aspergillus aculeatus
Substrates and products: exopolysaccharide + H2O -> beta-D-galactose + ? (modified exopolysaccharides produced by Lactococcus lactis subsp. cremonis B39 and B891); lactose + H2O -> D-glucose + D-galactose; p-nitrophenyl beta-D-galactopyranoside + H2O -> p-nitrophenol + beta-D-galactose
Inhibitors (-): D-galactose (10 mM, inhibits hydrolysis of p-nitrophenyl beta-D-galactopyranoside at substrate concentrations below 3 mM)
Post-translational modification: glycoprotein
Subunits: x * 110000, SDS-PAGE
Molecular weight: 110000 Da (x * 110000, SDS-PAGE); 130000 Da (gel filtration)
pH optimum: 5.4 (NaOAc buffer)
Temperature optimum: 55-60 °C (McIlvaine buffer)
pI: 4.9 (isoelectric focusing, pH-gradient 4-6.5)

Sopelsa, A.M.; Severini, M.H.; da Silva, C.M.; Tobo, P.R.; Giugliani, R.; Coelho, J.C. Characterization of beta-galactosidase in leukocytes and fibroblasts of GM1 gangliosidosis heterozygotes compared to normal subjects (2000), Clin. Biochem., 33, 125-129.
Organisms: Homo sapiens
Substrates and products: 4-methylumbelliferyl beta-D-galactoside + H2O -> 4-methylumbelliferone + beta-D-galactose
KM: 0.59 mM for 4-methylumbelliferyl beta-D-galactoside (fibroblast enzyme of GM1 gangliosidosis heterozygotes); 0.65 mM for 4-methylumbelliferyl beta-D-galactoside (leukocyte enzyme of GM1 gangliosidosis heterozygotes)
Source tissue: fibroblast (of GM1 gangliosidosis heterozygotes compared to normal subjects); leukocyte (of GM1 gangliosidosis heterozygotes compared to normal subjects)
pH optimum: 4 (leukocyte enzyme of GM1 gangliosidosis heterozygotes); 4.2 (enzyme from leukocytes and fibroblasts of normal individuals, and fibroblast enzyme of GM1 gangliosidosis heterozygotes)
Thermal stability: 42 °C (80 min,75% loss of leukocte enzyme from GM1 gangliosidosis heterozygotes,70% loss of fibroblast enzyme from GM1 gangliosidosis heterozygotes)

Ladero, M.; Santos, A.; Garcia, J.L.; Carrascosa, A.V.; Pessela, B.C.C.; Garcia-Ochoa, F. Studies on the activity and the stability of beta-galactosidases from Thermus sp. strain T2 and from Kluyveromyces fragilis (2002), Enzyme Microb. Technol., 30, 392-405.
Organisms: Kluyveromyces marxianus, Thermus sp.
Substrates and products: lactose + H2O -> D-glucose + D-galactose [Kluyveromyces marxianus, Thermus sp.]; enzyme shows a remarkably hydrolytic activity and a weak transgalactosylation activity, even in the presence of high concentrations of lactose, production of Gal-Gal and Gal-Gal-Glu [Kluyveromyces marxianus]; enzyme shows a remarkably hydrolytic activity and a weak transgalactosylation activity, even in the presence of high concentrations of lactose, production of Gal-Gal-Glu [Thermus sp.]; o-nitrophenyl beta-D-galactopyranoside + H2O -> o-nitrophenol + beta-D-galactose [Kluyveromyces marxianus, Thermus sp.]; p-nitrophenyl beta-D-galactopyranoside + H2O -> p-nitrophenol + beta-D-galactose [Kluyveromyces marxianus, Thermus sp.]
Metals and ions: Al3+ (0.1 mM, activation to 118% of initial activity) [Kluyveromyces marxianus]; Co2+ (0.1 mM, activation to 124% of initial activity) [Kluyveromyces marxianus]; Mn2+ (0.1 mM, activation to 120% of initial activity) [Kluyveromyces marxianus]; Ni2+ (0.1 mM, activation to 118% of initial activity) [Kluyveromyces marxianus]
Inhibitors (-): Co2+ (0.1 mM, 88% inhibition) [Thermus sp.]; Cu2+ (0.1 mM, 55% inhibition) [Thermus sp.]; Mn2+ (0.1 mM, 90% inhibition) [Thermus sp.]; SDS (0.5 mM, 87% inactivation) [Kluyveromyces marxianus]; SDS (1 mM, complete inactivation) [Thermus sp.]; Tween 80 (0.5% in Tris-HCl, 25% inactivation) [Thermus sp.]
Ki: 0.14 mM for Cu2+ (70°C) [Thermus sp.]; 1.85 mM for Co2+ (70°C) [Thermus sp.]; 9.23 mM for Mn2+ (70°C) [Thermus sp.]
Subunits: dimer [Kluyveromyces marxianus]
Molecular weight: 140000 Da (dimer, gel filtration) [Thermus sp.]; 200000 Da (dimer, gel filtration) [Kluyveromyces marxianus]; 550000 Da (octamer, gel filtration) [Thermus sp.]
pH optimum: 5 (hydrolysis of o-nitrophenyl beta-D-galactopyranoside) [Thermus sp.]; 6.5 (hydrolysis of lactose) [Thermus sp.]; 6.5-6.8 (hydrolysis of lactose or o-nitrophenyl beta-D-galactopyranoside) [Kluyveromyces marxianus]
pH stability: 1-2 (70°C, about 30% loss of activity after 10 min, about 50% loss of activity after 1 h, about 75% loss of activity after 3 h) [Thermus sp.]; 4 (70°C, about 20% loss of activity after 10 min, about 40% loss of activity after 1 h, about 75%loss of activity after 2 h, about 90% loss of activity after 3 h) [Thermus sp.]; 4 (about 20% loss of activity after 10 min, about 85% loss of activity after 3 h) [Kluyveromyces marxianus]; 5 (about 25% loss of activity after 1 h, about 60% of maximal activity after 3 h) [Kluyveromyces marxianus]; 6-10 (70°C, 3 h, stable) [Thermus sp.]; 6 (about 20% loss of activity after 3 h) [Kluyveromyces marxianus]; 7 (about 5% loss of activity after 3 h) [Kluyveromyces marxianus]; 8 (about 5% loss of activity after 3 h) [Kluyveromyces marxianus]; 9 (about 35% loss of activity after 1 h, about 75% loss of activity after 3 h) [Kluyveromyces marxianus]; 10 (about 65% loss of activity after 10 in, about 90% loss of activity after 1 h) [Kluyveromyces marxianus]
Thermal stability: 25 °C (about 30% loss of activity after 55 h) [Kluyveromyces marxianus]; 40 °C (about 30% loss of activity after 5 h, about 75% loss of activity after 33 h) [Kluyveromyces marxianus]; 45 °C (about 60% loss of activity after 5 h, about 90% loss of activity after 25 h) [Kluyveromyces marxianus]; 50 °C (about 90% loss of activity after 2 hm complete inactivation agter 5 h) [Kluyveromyces marxianus]; 60 °C (about 20% loss of activity after 20 h) [Thermus sp.]; 70 °C (about 45% loss of activity after 20 h) [Thermus sp.]; 80 °C (6 h, stable) [Thermus sp.]; 90 °C (1 h, stable) [Thermus sp.]
Stability: 10% inactivation after 4 h in 40% tetraglyme, 20% inactivation after 4 h in 70% tetraglyme, 50% inactivation after 4 h in 80% tetraglyme [Kluyveromyces marxianus]; 15% inactivation after 4 h in 40% triethyl phosphate, 45% inactivation after 4 h in 50% triethyl phosphate, 52% inactivation after 4 h in 60% triethyl phosphate, 67% inactivation after 4 h in 70% triethyl phosphate, 85% inactivation after 4 h in 80% triethyl phosphate [Thermus sp.]; 20% inactivation after 4 h in 40% triethyl phosphate, 42% inactivation after 4 h in 50% triethyl phosphate, 53% inactivation after 4 h in 60% triethyl phosphate, 64% inactivation after 4 h in 70% triethyl phosphate, 82% inactivation after 4 h in 80% triethyl phosphate [Kluyveromyces marxianus]; 25% inactivation after 10 h in 0.8% Tween 80 in Tris-HCl buffer [Thermus sp.]; 5% inactivation after 4 h in 60% tetraglyme, 35% inactivation after 4 h in 80% tetraglyme [Thermus sp.]; 50% inactivation after 10 h in 5% SDS in Tris-HCl buffer [Thermus sp.]; 87% inactivation after 10 h in 0.5% SDS in Tris-HCl buffer [Kluyveromyces marxianus]; unstable in 0.2 M urea [Kluyveromyces marxianus]
Oxidation stability: 0.6% v/v H2O2 is very deleterious to the activity of the thermophilic enzyme [Thermus sp.]; 0.6% v/v H2O2 sarcely affects the enzyme [Kluyveromyces marxianus]
Organic solvents: Ethanol (5% inactivation after 4 h in 20% ethanol, 65% inactivation after 4 h in 40% ethanol, complete inactivation after 4 h in 60% ethanol) [Kluyveromyces marxianus]; Ethanol (5% inactivation after 4 h in 20% ethanol, 82% inactivation after 4 h in 60% ethanol) [Thermus sp.]
Purification: partial [Kluyveromyces marxianus, Thermus sp.]

Skudlarek, M.D.; Abou-Haila, A.; Tulsiani, D.R.P. Rat spermatogenic cell beta-D-galactosidase: characterization, biosynthesis, and immunolocalization (2000), Exp. Cell Res., 261, 139-149.
Organisms: Rattus norvegicus
Natural substrates and products: the enzyme along with other exoglycohydrolases and proteases, is thought to aid in penetration of the zona pellucida, the extracellular glycocalyx that surrounds the mammalian egg
Substrates and products: p-nitrophenyl beta-D-galactopyranoside + H2O -> p-nitrophenol + beta-D-galactose
Localisation: acrosome
Source tissue: sperm (the enzyme is expressed in late spermatocytes and spermatids (round, elongated/condensed) during spermatogenesis); spermatid (the enzyme is expressed in late spermatocytes and spermatids (round, elongated/condensed) during spermatogenesis); spermatocyte (the enzyme is expressed in late spermatocytes and spermatids (round, elongated/condensed) during spermatogenesis)
Subunits: x * 62000, enzyme from round spermatids, SDS-PAGE; x * 64000, enzyme from spermatocytes, SDS-PAGE
Molecular weight: 62000 Da (x * 62000, enzyme from round spermatids, SDS-PAGE); 64000 Da (x * 64000, enzyme from spermatocytes, SDS-PAGE)

Kim, J.W.; Rajagopal, S.N. Isolation and characterization of beta-galactosidase from Lactobacillus crispatus (2000), FEMS Microbiol. Rev., 45, 29-34.
Organisms: Lactobacillus crispatus
Protein: strain ATCC 33820
Natural substrates and products: addition of lactose to the growth medium containing galactose inhibits enzyme synthesis
Substrates and products: 2-nitrophenyl beta-D-galactopyranoside + H2O -> 2-nitrophenol + beta-D-galactopyranose; lactose + H2O -> D-glucose + D-galactose
Activators (+): Fe2+ (activates); Mn2+ (activates)
Inhibitors (-): Zn2+
KM: 1.16 mM for 2-nitrophenyl beta-D-galactopyranoside; 14.2 mM for lactose
pH optimum: 6.5
pH range: 4-9 (active in this range)
Temperature optimum: 45 °C
Temperature range: 20-60 °C (active in this range)
pH stability: 6-7 (45°C, 1 h, stable)
Thermal stability: 45 °C (pH 6.5, 15 min, stable up to)

Ferreira, A.H.; Terra, W.R.; Ferreira, C. Characterization of a beta-glycosidase highly active on disaccharides and of a beta-galactosidase from Tenebrio molitor midgut lumen (2003), Insect Biochem. Mol. Biol., 33, 253-265.
Organisms: Tenebrio molitor
Substrates and products: 4-methylumbelliferyl beta-D-galactoside + H2O -> 4-methylumbelliferone + beta-D-galactose; lactose + H2O -> D-glucose + D-galactose; p-nitrophenyl beta-D-fucoside + H2O -> p-nitrophenol + beta-D-fucose; p-nitrophenyl beta-D-galactopyranoside + H2O -> p-nitrophenol + beta-D-galactose
Inhibitors (-): gamma-galactonolactone; lactose; octyl-beta-thio-galactoside; p-nitrophenyl beta-D-fucoside; p-nitrophenyl beta-D-galactopyranoside
Ki: 0.0081 mM for gamma-galactonolactone (hydrolysis of 4-methylumbelliferyl beta-D-galactoside); 0.02 mM for gamma-galactonolactone (hydrolysis of p-nitrophenyl beta-D-galactoside); 0.34 mM for octyl-beta-thio-galactoside (hydrolysis of 4-methylumbelliferyl beta-D-galactoside); 0.7 mM for p-nitrophenyl beta-D-galactopyranoside (hydrolysis of 4-methylumbellipheryl beta-D-galactoside); 1 mM for octyl-beta-thio-galactoside (hydrolysis of p-nitrophenyl beta-D-galactoside); 4.3 mM for p-nitrophenyl beta-D-fucoside (hydrolysis of 4-methylumbelliferyl beta-D-galactoside); 260 mM for lactose (hydrolysis of 4-methylumbelliferyl beta-D-galactoside)
KM: 0.14 mM for 4-methylumbelliferyl beta-D-galactoside; 21 mM for p-nitrophenyl beta-D-fucoside; 250 mM for lactose
kcat: 1.2 s-1 for lactose; 1.7 s-1 for 4-methylumbelliferyl beta-D-galactoside; 2.4 s-1 for p-nitrophenyl beta-D-fucoside
Specific activity: 13.7 µmol/min/mg
Source tissue: larva (midgut); midgut (lumen)
Subunits: dimer (2 * 30000, SDS-PAGE)
Molecular weight: 30000 Da (2 * 30000, SDS-PAGE); 64000 Da (gel filtration)
Thermal stability: 45 °C (pH 5.5, more than 80% loss of activity after 430 min)
Names used: betaGly4

Coker, J.A.; Sheridan, P.P.; Loveland-Curtze, J.; Gutshall, K.R.; Auman, A.J.; Brenchley, J.E. Biochemical characterization of a beta-galactosidase with a low temperature optimum obtained from an antarctic Arthrobacter isolate (2003), J. Bacteriol., 185, 5473-5482.
Organisms: Arthrobacter sp.
Protein: lacZ (Q7WTU5) (antarctic isolate)
Substrates and products: lactose + H2O -> D-glucose + D-galactose; o-nitrophenyl beta-D-galactopyranoside + H2O -> o-nitrophenol + beta-D-galactose; p-nitrophenyl beta-D-galactopyranoside + H2O -> p-nitrophenol + beta-D-galactose
Metals and ions: K+ (slight stimulation); Mg2+ (stimulation); Mn2+ (slight stimulation)
Inhibitors (-): D-galactal; D-galactose; EDTA (100 mM, inactivation after 1.5 h)
Ki: 0.218 mM for D-galactal; 12 mM for D-galactose
KM: 0.6 mM for o-nitrophenyl beta-D-galactopyranoside (at 20°C); 0.7 mM for o-nitrophenyl beta-D-galactopyranoside (at 5°C and at 10°C); 0.8 mM for o-nitrophenyl beta-D-galactopyranoside (at 18°C); 11.5 mM for lactose (at 18°C); 19.4 mM for lactose (at 5°C)
kcat: 4.7 s-1 for lactose (at 5°C); 5.2 s-1 for lactose (at 18°C); 43 s-1 for o-nitrophenyl beta-D-galactopyranoside (at 5°C); 57.2 s-1 for o-nitrophenyl beta-D-galactopyranoside (at 10°C); 100 s-1 for o-nitrophenyl beta-D-galactopyranoside (at 18°C); 110.1 s-1 for o-nitrophenyl beta-D-galactopyranoside (at 20°C)
Subunits: tetramer (4 * 112000)
Molecular weight: 112000 Da (4 * 112000); 463000 Da (analytical ultracentrifugation, at low temperatures, irreversible dissociation into inactive monomers)
Temperature optimum: 15 °C
Temperature range: 30 °C (0°C: about 50% of maximal activity, 30°C: about 60% of maximal activity)
Cloning: expression in Escherichia coli
Names used: BgaS; H-BgaS (His-tagged enzyme form)

Chakraborti, S.; Sani, R.K.; Banerjee, U.C.; Sobti, R.C. Purification and characterization of a novel beta-galactosidase from Bacillus sp. MTCC 3088 (2000), J. Ind. Microbiol. Biotechnol., 24, 58-63.
Organisms: Bacillus sp. (in: Bacteria)
Protein: MTCC 3088
Substrates and products: lactose + H2O -> D-glucose + D-galactose; o-nitrophenyl beta-D-galactopyranoside + H2O -> o-nitrophenol + beta-D-galactose (the enzyme is specific for beta-D-anomeric linkages)
Metals and ions: Mg2+ (good activator)
Inhibitors (-): Ag+ (1-2.5 mM); Cu2+ (1-2.5 mM); galactose; Hg2+ (1-2.5 mM)
KM: 6.18 mM for lactose; 6.34 mM for o-nitrophenyl beta-D-galactopyranoside
Localisation: extracellular
Molecular weight: 484000 Da (gel filtration)
pH optimum: 8
Temperature optimum: 60 °C
pI: 6 (PAGE)

Biswas, S.; Kayastha, A.M.; Seckler, R. Purification and characterization of a thermostable beta-galactosidase from kidney beans (Phaseolus vulgaris L.) cv. PDR14 (2003), J. Plant Physiol., 160, 327-337.
Organisms: Phaseolus vulgaris
Protein: cv. PDR14
Substrates and products: lactose + H2O -> D-glucose + D-galactose; o-nitrophenyl beta-D-galactopyranoside + H2O -> o-nitrophenol + beta-D-galactose; p-nitrophenyl beta-D-galactopyranoside + H2O -> p-nitrophenol + beta-D-galactose
Inhibitors (-): galactose (competitive)
Ki: 2.7 mM for galactose (pH 3.5, 37°C)
KM: 0.63 mM for p-nitrophenyl beta-D-galactopyranoside (pH 3.5, 37°C); 0.74 mM for o-nitrophenyl beta-D-galactopyranoside (pH 3.5, 37°C); 50 mM for lactose
Subunits: dimer (1 * 30000 + 1 * 45000, SDS-PAGE)
Molecular weight: 30000 Da (1 * 30000 + 1 * 45000, SDS-PAGE); 45000 Da (1 * 30000 + 1 * 45000, SDS-PAGE); 75000 Da (gel filtration)
pH optimum: 4
pH stability: 4 (4°C, 24 h, stable)

Nakagawa, T.; Fujimoto, Y.; Uchino, M.; Miyaji, T.; Takano, K.; Tomizuka, N. Isolation and characterization of psychrophiles producing cold-active beta-galactosidase (2003), Lett. Appl. Microbiol., 37, 154-157.
Organisms: Arthrobacter psychrolactophilus
Substrates and products: lactose + H2O -> D-glucose + D-galactose
Application: nutrition (it may be possible that the cold active beta-galactosidases from the isolated strains can be applied to the food industry, e.g. processing of milk and whey below 5°C)

Lee, D.H.; Kang, S.G.; Suh, S.G.; Byun, J.K. Purification and characterization of a beta-galactosidase from peach (Prunus persica) (2003), Mol. Cells, 15, 68-74.
Organisms: Prunus persica
Protein: cv. Mibackdo
Substrates and products: p-nitrophenyl beta-D-galactopyranoside + H2O -> p-nitrophenol + beta-D-galactose
Metals and ions: purified enzyme does not require Ca2+, Cu2+, Zn2+ or Mg2+
Inhibitors (-): Hg2+ (1 mM, complete inhibition); SDS (1 mM, 62% inhibition)
KM: 5.16 mM for p-nitrophenyl beta-D-galactopyranoside
Specific activity: 0.125 µmol/min/mg
Subunits: 1 * 42000, SDS-PAGE
Molecular weight: 42000 Da (1 * 42000, SDS-PAGE)
pH optimum: 3
pH range: 3-6 (pH 2.0: less than 10% of maximal activity, pH 3.0: optimum, pH 5.0: about 80% of maximal activity, pH 6.0: about 30% of maximal activity)
Temperature optimum: 50 °C
Temperature range: 30-50 °C (30°C: about 40% of maximal activity, 50°C: optimum, 60°C: no activity)
pH stability: 3-10 (stable)
Thermal stability: 40 °C (10 min, about 25% loss of activity); 50 °C (10 min, about 40% loss of activity); 60 °C (10 min, complete inactivation)

Li, S.C.; Han, J.W.; Chen, K.C.; Chen, C.S. Purification and characterization of isoforms of beta-galactosidases in mung bean seedlings (2001), Phytochemistry, 57, 349-359.
Organisms: Vigna radiata
Substrates and products: 4-nitrophenyl alpha-D-glucopyranoside + H2O -> 4-nitrophenol + D-glucose (beta-galactosidase I: 11.3% of the activity with p-nitrophenyl beta-D-galactopyranoside. beta-Galactosidase II, 4.9% of the activity with p-nitrophenyl beta-D-galactopyranoside. beta-Galactosidase III, 2.0% of the activity with p-nitrophenyl beta-D-galactopyranoside. beta-Galactosidase IV, 8.1% of the activity with p-nitrophenyl beta-D-galactopyranoside. beta-Galactosidase V, 6.8% of the activity with p-nitrophenyl beta-D-galactopyranoside); beta-galactosidase II and II are capable of releasing D-galactose residues from the hemicellulose fraction isolated from mung bean; p-nitrophenyl alpha-D-mannopyranoside + H2O -> p-nitrophenol + alpha-D-mannose (beta-galactosidase I: 0.7% of the activity with p-nitrophenyl beta-D-galactopyranoside. beta-Galactosidase II, 1.4% of the activity with p-nitrophenyl beta-D-galactopyranoside. beta-Galactosidase III, 0.4% of the activity with p-nitrophenyl beta-D-galactopyranoside. beta-Galactosidase IV, 49.4% of the activity with p-nitrophenyl beta-D-galactopyranoside. beta-Galactosidase V, 0.5% of the activity with p-nitrophenyl beta-D-galactopyranoside); p-nitrophenyl alpha-L-arabinopyranoside + H2O -> p-nitrophenol + alpha-L-arabinopyranose (beta-galactosidase I: 20.1% of the activity with p-nitrophenyl beta-D-galactopyranoside. beta-Galactosidase II, 32.7% of the activity with p-nitrophenyl beta-D-galactopyranoside. beta-Galactosidase III, 24.6% of the activity with p-nitrophenyl beta-D-galactopyranoside. beta-Galactosidase IV, 12.5% of the activity with p-nitrophenyl beta-D-galactopyranoside. beta-Galactosidase V, 18.5% of the activity with p-nitrophenyl beta-D-galactopyranoside); p-nitrophenyl alpha-L-fucopyranoside + H2O -> p-nitrophenol + alpha-L-fucose (beta-galactosidase I: 1.4% of the activity with p-nitrophenyl beta-D-galactopyranoside. beta-Galactosidase II, 1.1% of the activity with p-nitrophenyl beta-D-galactopyranoside. beta-Galactosidase III, 1.2% of the activity with p-nitrophenyl beta-D-galactopyranoside. beta-Galactosidase IV, 4.6% of the activity with p-nitrophenyl beta-D-galactopyranoside. beta-Galactosidase V, 1.6% of the activity with p-nitrophenyl beta-D-galactopyranoside); p-nitrophenyl alpha-L-galactopyranoside + H2O -> p-nitrophenol + alpha-L-galactose (beta-galactosidase I: 2.0% of the activity with p-nitrophenyl beta-D-galactopyranoside. beta-Galactosidase II, 3.0% of the activity with p-nitrophenyl beta-D-galactopyranoside. beta-Galactosidase III, 0.8% of the activity with p-nitrophenyl beta-D-galactopyranoside. beta-Galactosidase IV, 3.9% of the activity with p-nitrophenyl beta-D-galactopyranoside. beta-Galactosidase V, 1.4% of the activity with p-nitrophenyl beta-D-galactopyranoside); p-nitrophenyl beta-D-fucopyranoside + H2O -> p-nitrophenol + beta-D-fucose (beta-galactosidase I: 27.6% of the activity with p-nitrophenyl beta-D-galactopyranoside. beta-Galactosidase II, 35.7% of the activity with p-nitrophenyl beta-D-galactopyranoside. beta-Galactosidase III, 31.2% of the activity with p-nitrophenyl beta-D-galactopyranoside. beta-Galactosidase IV, 14.8% of the activity with p-nitrophenyl beta-D-galactopyranoside. beta-Galactosidase V, 26.2% of the activity with p-nitrophenyl beta-D-galactopyranoside); p-nitrophenyl beta-D-galactopyranoside + H2O -> p-nitrophenol + beta-D-galactose; p-nitrophenyl beta-D-glucopyranoside + H2O -> p-nitrophenol + beta-D-glucose (beta-galactosidase I: 1.4% of the activity with p-nitrophenyl beta-D-galactopyranoside. beta-Galactosidase II, 1.0% of the activity with p-nitrophenyl beta-D-galactopyranoside. beta-Galactosidase III, 3.6% of the activity with p-nitrophenyl beta-D-galactopyranoside. beta-Galactosidase IV, 4.4% of the activity with p-nitrophenyl beta-D-galactopyranoside. beta-Galactosidase V, 1.6% of the activity with p-nitrophenyl beta-D-galactopyranoside); p-nitrophenyl beta-D-glucuronide + H2O -> p-nitrophenol + ? (beta-galactosidase I: 4.7% of the activity with p-nitrophenyl beta-D-galactopyranoside. beta-Galactosidase II, 3.8% of the activity with p-nitrophenyl beta-D-galactopyranoside. beta-Galactosidase III, 0.8% of the activity with p-nitrophenyl beta-D-galactopyranoside. beta-Galactosidase IV, 15.6% of the activity with p-nitrophenyl beta-D-galactopyranoside. beta-Galactosidase V, 64% of the activity with p-nitrophenyl beta-D-galactopyranoside)
Substrates and products: p-nitrophenyl beta-D-mannopyranoside + H2O -> p-nitrophenol + beta-D-mannose (beta-galactosidase I: 0.7% of the activity with p-nitrophenyl beta-D-galactopyranoside. beta-Galactosidase II, 0.8% of the activity with p-nitrophenyl beta-D-galactopyranoside. beta-Galactosidase III, 0.6% of the activity with p-nitrophenyl beta-D-galactopyranoside. beta-Galactosidase IV, 4.2% of the activity with p-nitrophenyl beta-D-galactopyranoside. beta-Galactosidase V, 0.5% of the activity with p-nitrophenyl beta-D-galactopyranoside); p-nitrophenyl beta-D-xylopyranoside + H2O -> p-nitrophenol + beta-D-xylose (beta-galactosidase I: 1.5% of the activity with p-nitrophenyl beta-D-galactopyranoside. beta-Galactosidase II, 2.2% of the activity with p-nitrophenyl beta-D-galactopyranoside. beta-Galactosidase III, 1.7% of the activity with p-nitrophenyl beta-D-galactopyranoside. beta-Galactosidase IV, 4.7% of the activity with p-nitrophenyl beta-D-galactopyranoside. beta-Galactosidase V, 2.3% of the activity with p-nitrophenyl beta-D-galactopyranoside); p-nitrophenyl N-acetyl-beta-D-glucosaminide + H2O -> p-nitrophenol + N-acetyl-beta-D-glucosamine (beta-galactosidase I: 2.0% of the activity with p-nitrophenyl beta-D-galactopyranoside. beta-Galactosidase II, 4.8% of the activity with p-nitrophenyl beta-D-galactopyranoside. beta-Galactosidase III, 1.4% of the activity with p-nitrophenyl beta-D-galactopyranoside. beta-Galactosidase IV, 10.4% of the activity with p-nitrophenyl beta-D-galactopyranoside. beta-Galactosidase V, 1.4% of the activity with p-nitrophenyl beta-D-galactopyranoside)
Inhibitors (-): Ag2+ (1 mM, 92% inhibition of beta-galactosidase I, 87% inhibition of beta-galactosidase II, 95% inhibition of beta-galactosidase III); Ca2+ (1 mM, 15% inhibition of beta-galactosidase I, 12% inhibition of beta-galactosidase II, 13% inhibition of beta-galactosidase III); Cu2+ (1 mM, 23% inhibition of beta-galactosidase I, 4% inhibition of beta-galactosidase II, 16% inhibition of beta-galactosidase III); D-galactono-1,4-lactone (12.5 mM, 98% inhibition of beta-galactosidase I, II and III, hydrolysis of p-nitrophenyl beta-D-galactopyranoside); D-galactose (50 mM, 72% inhibition of beta-galactosidase I, 71% inhibition of beta-galactosidase II, 72% inhibition of beta-galactosidase III, hydrolysis of p-nitrophenyl beta-D-galactopyranoside); Fe2+ (1 mM, 15% inhibition of beta-galactosidase I, 12% inhibition of beta-galactosidase II, 13% inhibition of beta-galactosidase III); Hg2+ (1 mM, 95% inhibition of beta-galactosidase I, 95% inhibition of beta-galactosidase II, 91% inhibition of beta-galactosidase III); lactose (50 mM, 28% inhibition of beta-galactosidase I, 26% inhibition of beta-galactosidase II, 27% inhibition of beta-galactosidase III, hydrolysis of p-nitrophenyl beta-D-galactopyranoside); SDS (1 mM, 98% inhibition of beta-galactosidase I, 97% inhibition of beta-galactosidase II, 93% inhibition of beta-galactosidase III)
Ki: 0.085 mM for D-galactono-1,4-lactone (beta-galactosidase II); 0.13 mM for D-galactono-1,4-lactone (beta-galactosidase I); 0.17 mM for D-galactono-1,4-lactone (beta-galactosidase III); 11.4 mM for D-galactose (beta-galactosidase I); 13 mM for D-galactose (beta-galactosidase III); 15 mM for D-galactose (beta-galactosidase II)
Specific activity: 25.76 µmol/min/mg (beta-galactosidase V); 39.79 µmol/min/mg (beta-galactosidase I); 95.49 µmol/min/mg (beta-galactosidase II); 95.69 µmol/min/mg (beta-galactosidase III)
Source tissue: seedling
Subunits: dimer (1 * 38000 + 1 * 48000, beta-galactosidase I, II and III, SDS-PAGE)
Molecular weight: 38000 Da (1 * 38000 + 1 * 48000, beta-galactosidase I, II and III, SDS-PAGE); 45000 Da (beta-galactosidase V, gel filtration); 48000 Da (1 * 38000 + 1 * 48000, beta-galactosidase I, II and III, SDS-PAGE); 73000 Da (beta-galactosidase IV, gel filtration); 87000 Da (beta-galactosidase I, II and III, gel filtration)
pH optimum: 3.6 (beta-galactosidase I, II and III); 3.8 (beta-galactosidase V); 4 (beta-galactosidase IV)
Temperature optimum: 51 °C (beta-galactosidase I); 52 °C (beta-galactosidase II); 53 °C (beta-galactosidase III)
pI: 6.9 (beta-galactosidase I); 7.1 (beta-galactosidase III); 7.5 (beta-galactosidase II)
pH stability: 4-8 (stable, beta-galactosidase I, II and III)

Chilaka, F.C.; Okeke, C.; Adaikpoh, E. Ligand-induced thermal stability in beta-galactosidase from the seeds of the black bean, Kerstingiella geocarpa (2002), Process Biochem., 38, 143-149.
Organisms: Kerstingiella geocarpa
Substrates and products: p-nitrophenyl beta-D-galactopyranoside + H2O -> p-nitrophenol + beta-D-galactose
Inhibitors (-): galactose (competitive); glucose (competitive at low concentrations, uncompetitive at high concentrations); lactose (competitive)
Ki: 26 mM for galactose; 49 mM for glucose; 59.5 mM for lactose
Specific activity: 0.9 µmol/min/mg
Source tissue: seed
pH optimum: 4.4
pH range: 3.8-5 (pH 3.8: about 50% of maximal activity, pH 5.0: about 55% of maximal activity)
Temperature optimum: 55 °C
Temperature range: 40-65 °C (40°C: about 45% of maximal activity, 65°C: about 45% of maximal activity)
Thermal stability: galactose protects against irreversible thermoinactivation; 60 °C (2 h, no inactivation in presence of 100 mM galactose); 80 °C (1 h, complete inactivation. 47% of the activity regenerates within 6 h at 25°C)

Nagy, Z.; Kiss, T.; Szentirmai, A.; Biro, S. beta-Galactosidase of Penicillium chrysogenum: production, purification, and characterization of the enzyme (2001), Protein Expr. Purif., 21, 24-29.
Organisms: Penicillium chrysogenum, Penicillium chrysogenum NCAIM 00237
Protein: NCAIM 00237 [Penicillium chrysogenum, Penicillium chrysogenum NCAIM 00237]
Substrates and products: o-nitrophenyl beta-D-galactopyranoside + H2O -> o-nitrophenol + beta-D-galactose [Penicillium chrysogenum, Penicillium chrysogenum NCAIM 00237]
KM: 1.81 mM for o-nitrophenyl beta-D-galactopyranoside [Penicillium chrysogenum]
Specific activity: 5.84 µmol/min/mg [Penicillium chrysogenum]
Localisation: intracellular [Penicillium chrysogenum]
Source tissue: mycelium [Penicillium chrysogenum]
Subunits: tetramer (4 * 66000, SDS-PAGE) [Penicillium chrysogenum]
Molecular weight: 66000 Da (4 * 66000, SDS-PAGE) [Penicillium chrysogenum]; 270000 Da (gel filtration) [Penicillium chrysogenum]
pH optimum: 4-5 [Penicillium chrysogenum]
pH range: 3.5-6.5 (pH 3.0: about 15% of maximal activity, pH 3.5: about 85% of maximal activity, pH 6.5: about 50% of maximal activity, pH 7.0: about 35% of maximal activity) [Penicillium chrysogenum]
Temperature optimum: 30 °C [Penicillium chrysogenum]
Temperature range: 20-40 °C (20°C: about 65% of maximal activity, 35°C: about 85% of maximal activity, 40°C: about 25% of maximal activity) [Penicillium chrysogenum]
pI: 4.9 [Penicillium chrysogenum]

Marconi, W.; Morisi, F. Industrial application of fiber-entrapped enzymes (1979), Appl. Biochem. Bioeng., 2, 219-258.
Organisms: Aspergillus oryzae
Substrates and products: lactose + H2O -> D-galactose + D-glucose
Temperature optimum: 35 °C
Application: nutrition (production of lactose-free milk for babies and people who are not able to produce or do not have enough beta-galactosidase activity)

Gary, R.K.; Kindell, S.M. Quantitative assay of senescence-associated beta-galactosidase activity in mammalian cell extracts (2005), Anal. Biochem., 343, 329-334.
Organisms: Homo sapiens
Substrates and products: 5-bromo-4-chloro-3-indolyl-beta-D-galactopyranoside + H2O -> ?
Source tissue: fibroblast (confluency and contact inhibition of growth can cause a small increase in the expression. Senescent phenyotype is correlated with an increase in total beta-galactosidase)
Application: molecular biology (senescence-associated beta-galactosidase activity is a widely used biomarker for assessing replicative sensescence in mammalian cells. Quantitative assay of senescence-associated beta-galactosidase activity in mammalian cell extracts. The assay is capable of detecting relatively subtle changes in activity and confirms that confluency and contact inhibition of growth can cause a small increase in the expression of this biomarker. The assay for measuring senescence-associated changes in beta-galactosidase is suitable for mechanistic studies of senescence regulation in which graduated changes in biomarker expression may be anticipated)